# O6a-O7a:*-C1a:C6a-C7a
KEGG reaction class RC00460 (atom-type changes at the reaction centre, the different atoms and the matched atoms)

Substrate-product pairs
  10-Carboxychrysanthemic acid / Pyrethric acid
  Pectate / Pectin
  Benzoate / Methyl benzoate
  (11R)-Carlactonoic acid / (11R)-Methyl carlactonoate
  Juvenile hormone III / Juvenile hormone III acid
  Farnesoic acid / Methyl farnesoate
  Loganin / Loganate
  Secologanin / Secologanate
  trans-Aconitate / (E)-2-(Methoxycarbonylmethyl)butenedioate
  Juvenile hormone I / Juvenile hormone I acid
  Tetracenomycin D3 / Tetracenomycin D3 methylester
  Peptide diphthine / Peptide diphthine methyl ester
  Protein glutamate / Protein glutamate methyl ester
  Methyl nogalonate / Nogalonate
  Tetracenomycin E / Tetracenomycin A2
  Protein C-terminal S-farnesyl-L-cysteine / Protein C-terminal S-farnesyl-L-cysteine methyl ester
  Tetracenomycin F1 / Tetracenomycin F1 methylester
  Ecgonine / Ecgonine methyl ester
  Acetate / Methyl acetate
  Aklanonate / Methyl aklanonate
  Oxaloacetate / Oxaloacetate 4-methyl ester
  Rhodomycin D / 10-Carboxy-13-deoxycarminomycin
  Pheophorbide a / C-13(2)-Carboxypyropheophorbide a
  Malonyl-[acyl-carrier protein] / Malonyl-[acp] methyl ester
  Magnesium protoporphyrin / Magnesium protoporphyrin monomethyl ester
  (-)-Jasmonic acid / Methyl jasmonate
  Pimeloyl-[acyl-carrier protein] / Pimeloyl-[acyl-carrier protein] methyl ester
  Aclacinomycin T / 15-Demethylaclacinomycin T
  Anthranilate / O-Methyl anthranilate
  Tetracenomycin B3 / Tetracenomycin B2
  7-[(3S)-(3-Amino-3-carboxypropyl)]wyosine in tRNA(Phe) / 7-[(3S)-3-Amino-3-(methoxycarbonyl)propyl]wyosine in tRNA(Phe)
  trans-Aconitate / (E)-3-(Methoxycarbonyl)pent-2-enedioate
  Protein L-isoaspartate / Protein L-isoaspartate methyl ester
  Indole-3-acetate / Methyl (indol-3-yl)acetate
  Fatty acid / Fatty acid methyl ester
  Nocamycin E / Nocamycin I
  Salicylate / Methyl salicylate
  Gibberellin A9 / Methyl gibberellin A9
  Gibberellin A4 / Methyl gibberellin A4
  epsilon-Rhodomycin T / 15-Demethoxy-epsilon-rhodomycin
  (10S)-Juvenile hormone III diol / (10S)-Juvenile hormone III acid diol
  Juvenile hormone II acid / Juvenile hormone II

Reactions
  10-Carboxychrysanthemic acid <=> Pyrethric acid (R13659)
  Pectin + n H2O <=> n Methanol + Pectate (R02362)
  S-Adenosyl-L-methionine + Benzoate <=> S-Adenosyl-L-homocysteine + Methyl benzoate (R10447)
  (11R)-Carlactonoic acid + S-Adenosyl-L-methionine <=> (11R)-Methyl carlactonoate + S-Adenosyl-L-homocysteine (R13561)
  Juvenile hormone III acid + S-Adenosyl-L-methionine <=> Juvenile hormone III + S-Adenosyl-L-homocysteine (R08151)
  Farnesoic acid + S-Adenosyl-L-methionine <=> Methyl farnesoate + S-Adenosyl-L-homocysteine (R08147)
  S-Adenosyl-L-methionine + Loganate <=> S-Adenosyl-L-homocysteine + Loganin (R03554)
  S-Adenosyl-L-methionine + Secologanate <=> S-Adenosyl-L-homocysteine + Secologanin (R05834)
  S-Adenosyl-L-methionine + trans-Aconitate <=> S-Adenosyl-L-homocysteine + (E)-2-(Methoxycarbonylmethyl)butenedioate (R05764)
  Juvenile hormone I + H2O <=> Juvenile hormone I acid + Methanol (R10983)
  Tetracenomycin D3 <=> Tetracenomycin D3 methylester (R06709)
  Peptide diphthine methyl ester + H2O <=> Peptide diphthine + Methanol (R11166)
  Protein glutamate methyl ester + H2O <=> Protein glutamate + Methanol (R02624)
  Nogalonate + S-Adenosyl-L-methionine <=> Methyl nogalonate + S-Adenosyl-L-homocysteine (R06675)
  Tetracenomycin E + S-Adenosyl-L-methionine <=> Tetracenomycin A2 + S-Adenosyl-L-homocysteine (R06703)
  S-Adenosyl-L-methionine + Protein C-terminal S-farnesyl-L-cysteine <=> S-Adenosyl-L-homocysteine + Protein C-terminal S-farnesyl-L-cysteine methyl ester (R04496)
  Tetracenomycin F1 <=> Tetracenomycin F1 methylester (R06706)
  Ecgonine methyl ester + H2O <=> Ecgonine + Methanol (R06729)
  S-Adenosyl-L-methionine + Protein glutamate <=> S-Adenosyl-L-homocysteine + Protein glutamate methyl ester (R02623)
  Methyl acetate + H2O <=> Acetate + Methanol (R10705)
  Aklanonate + S-Adenosyl-L-methionine <=> Methyl aklanonate + S-Adenosyl-L-homocysteine (R06680)
  Oxaloacetate 4-methyl ester + H2O <=> Oxaloacetate + Methanol (R01144)
  Rhodomycin D + H2O <=> 10-Carboxy-13-deoxycarminomycin + Methanol (R06685)
  Pheophorbide a + H2O <=> C-13(2)-Carboxypyropheophorbide a + Methanol (R08975)
  S-Adenosyl-L-methionine + Malonyl-[acyl-carrier protein] <=> S-Adenosyl-L-homocysteine + Malonyl-[acp] methyl ester (R09543)
  S-Adenosyl-L-methionine + Magnesium protoporphyrin <=> S-Adenosyl-L-homocysteine + Magnesium protoporphyrin monomethyl ester (R04237)
  S-Adenosyl-L-methionine + (-)-Jasmonic acid <=> S-Adenosyl-L-homocysteine + Methyl jasmonate (R05759)
  Pimeloyl-[acyl-carrier protein] methyl ester + H2O <=> Pimeloyl-[acyl-carrier protein] + Methanol (R09725)
  Aclacinomycin T + H2O <=> 15-Demethylaclacinomycin T + Methanol (R10545)
  S-Adenosyl-L-methionine + Anthranilate <=> S-Adenosyl-L-homocysteine + O-Methyl anthranilate (R10451)
  S-Adenosyl-L-methionine + Tetracenomycin B3 <=> S-Adenosyl-L-homocysteine + Tetracenomycin B2 (R06713)
  7-[(3S)-(3-Amino-3-carboxypropyl)]wyosine in tRNA(Phe) + S-Adenosyl-L-methionine <=> 7-[(3S)-3-Amino-3-(methoxycarbonyl)propyl]wyosine in tRNA(Phe) + S-Adenosyl-L-homocysteine (R10586)
  S-Adenosyl-L-methionine + trans-Aconitate <=> S-Adenosyl-L-homocysteine + (E)-3-(Methoxycarbonyl)pent-2-enedioate (R05763)
  S-Adenosyl-L-methionine + Protein L-isoaspartate <=> S-Adenosyl-L-homocysteine + Protein L-isoaspartate methyl ester (R04190)
  S-Adenosyl-L-methionine + Indole-3-acetate <=> S-Adenosyl-L-homocysteine + Methyl (indol-3-yl)acetate (R10452)
  S-Adenosyl-L-methionine + Fatty acid <=> S-Adenosyl-L-homocysteine + Fatty acid methyl ester (R01349)
  S-Adenosyl-L-methionine + Nocamycin E <=> S-Adenosyl-L-homocysteine + Nocamycin I (R12263)
  S-Adenosyl-L-methionine + Salicylate <=> S-Adenosyl-L-homocysteine + Methyl salicylate (R10448)
  S-Adenosyl-L-methionine + Gibberellin A9 <=> S-Adenosyl-L-homocysteine + Methyl gibberellin A9 (R10449)
  S-Adenosyl-L-methionine + Gibberellin A4 <=> S-Adenosyl-L-homocysteine + Methyl gibberellin A4 (R10450)
  epsilon-Rhodomycin T + H2O <=> 15-Demethoxy-epsilon-rhodomycin + Methanol (R09337)
  (10S)-Juvenile hormone III diol + H2O <=> (10S)-Juvenile hormone III acid diol + Methanol (R08150)
  Juvenile hormone III + H2O <=> Juvenile hormone III acid + Methanol (R08149)
  Protein C-terminal S-farnesyl-L-cysteine + Methanol <=> Protein C-terminal S-farnesyl-L-cysteine methyl ester + H2O (R09846)
  Juvenile hormone II + H2O <=> Juvenile hormone II acid + Methanol (R04608)

Pathways
  Pentose and glucuronate interconversions (rn00040)
  alpha-Linolenic acid metabolism (rn00592)
  Biotin metabolism (rn00780)
  Porphyrin metabolism (rn00860)
  Terpenoid backbone biosynthesis (rn00900)
  Monoterpenoid biosynthesis (rn00902)
  Carotenoid biosynthesis (rn00906)
  Tropane, piperidine and pyridine alkaloid biosynthesis (rn00960)
  Insect hormone biosynthesis (rn00981)
  Biosynthesis of type II polyketide products (rn01057)
  Metabolic pathways (rn01100)
  Biosynthesis of secondary metabolites (rn01110)
  Microbial metabolism in diverse environments (rn01120)
  Biosynthesis of cofactors (rn01240)

Orthologs
  protein-S-isoprenylcysteine O-methyltransferase [EC:2.1.1.100] (K00587)
  pectinesterase [EC:3.1.1.11] (K01051)
  juvenile-hormone esterase [EC:3.1.1.59] (K01063)
  malonyl-CoA O-methyltransferase [EC:2.1.1.197] (K02169)
  pimeloyl-[acyl-carrier protein] methyl ester esterase [EC:3.1.1.85] (K02170)
  magnesium-protoporphyrin O-methyltransferase [EC:2.1.1.11] (K03428)
  jasmonate O-methyltransferase [EC:2.1.1.141] (K08241)
  pimeloyl-[acyl-carrier protein] methyl ester esterase [EC:3.1.1.85] (K09789)
  juvenile hormone-III synthase [EC:2.1.1.325] (K10718)
  tRNA wybutosine-synthesizing protein 4 [EC:2.1.1.290 2.3.1.231] (K15451)
  farsoic acid methyltransferase (K15824)
  prenylcysteine alpha-carboxyl methylesterase [EC:3.1.1.-] (K15889)
  O-methyltransferase / aklanonic acid methyltransferase [EC:2.1.1.- 2.1.1.288] (K15942)
  10-carbomethoxy-13-deoxycarminomycin esterase (K15953)
  aclacinomycin methylesterase [EC:3.1.1.95] (K15957)
  O-methyltransferase [EC:2.1.1.-] (K15971)
  diphthine methyl ester acylhydrolase [EC:3.1.1.97] (K17868)
  methyl acetate hydrolase [EC:3.1.1.114] (K18372)
  pimeloyl-[acyl-carrier protein] methyl ester esterase [EC:3.1.1.85] (K19560)
  pimeloyl-[acyl-carrier protein] methyl ester esterase [EC:3.1.1.85] (K19561)
  trans-aconitate 3-methyltransferase [EC:2.1.1.145] (K22438)
  nocamycin O-methyltransferase [EC:2.1.1.351] (K23153)
  loganate O-methyltransferase [EC:2.1.1.50] (K28464)
  carlactonoate methyltransferase [EC:2.1.1.-] (K28535)
  10-carboxychrysanthemic acid 10-methyltransferase (K29099)
